Glutamine-dependent NAD(+) synthetase (gene NADSYN1, UniProt Q6IA69, HMDBP03241, locus 11q13.4); also called NAD(+) synthase [glutamine-hydrolyzing], NAD(+) synthetase

Organism: Homo sapiens
EC: 6.3.5.1
Location: Cytoplasmic
General function: Involved in NAD+ synthase (glutamine-hydrolyzing) activity
Domains: CN_hydrolase (PF00795), NAD_synthase (PF02540)

Reactions
reaction R00257 (experimental data)

Associated metabolites
NAD; L-Glutamine (PMID 16954203); Nicotinic acid adenine dinucleotide; Adenosine monophosphate; L-Glutamic acid (PMID 17139284, 17016423); Pyrophosphate; Adenosine triphosphate; NADH; Famotidine; Water; Phosphate

Pathways
2-Hydroxyglutric Aciduria (D And L Form) (SMP00136); 4-Hydroxybutyric Aciduria/Succinic Semialdehyde Dehydrogenase Deficiency (SMP00243); Glutamate Metabolism (SMP00072); Homocarnosinosis (SMP00385); Hyperinsulinism-Hyperammonemia Syndrome (SMP00339); NAD(+) biosynthesis; Nicotinate and nicotinamide metabolism (map00760); Nicotinate and nicotinamide metabolism (map00760); Succinic semialdehyde dehydrogenase deficiency (SMP00567)

Gene Ontology
Biological process: water-soluble vitamin metabolic process; NAD metabolic process; NAD biosynthetic process
Cellular component: cytosol
Function: nad+ synthase (glutamine-hydrolyzing) activity; carbon-nitrogen ligase activity, with glutamine as amido-n-donor; ligase activity; catalytic activity; hydrolase activity; binding; hydrolase activity, acting on carbon-nitrogen (but not peptide) bonds; nucleoside binding; purine nucleoside binding; adenyl nucleotide binding; adenyl ribonucleotide binding; atp binding; ligase activity, forming carbon-nitrogen bonds
Molecular function: NAD+ synthase (glutamine-hydrolyzing) activity; ATP binding; hydrolase activity, acting on carbon-nitrogen (but not peptide) bonds
Process: metabolic process; nitrogen compound metabolic process; cellular metabolic process; cofactor metabolic process; coenzyme metabolic process; coenzyme biosynthetic process; pyridine nucleotide biosynthetic process; nicotinamide nucleotide biosynthetic process; nad biosynthetic process

References
PMID 14702039, PMID 15489334, PMID 16554811, PMID 12547821